# Phosphopentomutase (gene DEOB, UniProt C0ME45, HMDBP12284); also called Phosphodeoxyribomutase

Organism: Streptococcus equi subsp. zooepidemicus H70
EC: 5.4.2.7
Specific function: Phosphotransfer between the C1 and C5 carbon atoms of pentose.
Domains: Metalloenzyme (PF01676)

## Associated metabolites
2-Deoxy-D-ribose

## Pathways
5-phospho-alpha-D-ribose 1-diphosphate biosynthesis; pentose phosphate pathway; Purine metabolism (map00230)

## Gene Ontology
Biological process: deoxyribonucleotide catabolic process; 5-phosphoribose 1-diphosphate biosynthetic process; cellular metabolic compound salvage
Cellular component: cytoplasm
Molecular function: magnesium ion binding; manganese ion binding; phosphopentomutase activity

## References
PMID 19325880